ATS1, glycerol-3-phosphate acyltransferase (Arabidopsis thaliana)
============================================================

Lipid-related gene in the LIPID MAPS Proteome Database (LMP010416). Gene ID 840112. UniProt Q43307.

Synonyms: ACT1; ACYLTRANSFERASE 1; ATS1; F3C3.13; F3C3_13; GLYCEROL-3-PHOSPHATE ACYLTRANSFERASE
Alternate names: glycerol-3-phosphate acyltransferase
EC Number: 2.3.1.15
Summary: Encodes a chloroplast glycerol-3-phosphate acyltransferase.Involved in the biosynthesis of chloroplast phosphatidylglycerol.
Catalytic Activity: Acyl-CoA + sn-glycerol 3-phosphate = CoA + 1- acyl-sn-glycerol 3-phosphate.
Function: Esterifies acyl-group from acyl-ACP to the sn-1 position of glycerol-3-phosphate. The enzyme from chilling-resistant plants discriminates against non-fluid palmitic acid and selects oleic acid whereas the enzyme from sensitive plants accepts both fatty acids. This is an oleate-selective acyltransferase.
Pathway: Phospholipid metabolism; CDP-diacylglycerol biosynthesis; CDP-diacylglycerol from sn-glycerol 3-phosphate: step 1/3.
Similarity: Belongs to the GPAT/DAPAT family. {ECO:0000305}.
Subcellular Location: Plastid, chloroplast stroma.
KEGG pathways: Glycerolipid metabolism; Glycerophospholipid metabolism; Metabolic pathways
GO function: glycerol-3-phosphate O-acyltransferase activity (IDA)
GO process: CDP-diacylglycerol biosynthetic process (IEA); phosphatidylglycerol biosynthetic process (IMP)
GO component: chloroplast (IDA); chloroplast stroma (IDA); plastid (NAS)
Domains: Glycerol-3-phosphate O-acyltransferase, alpha helical bundle, N-terminal; Glycerol-3-phosphate O-acyltransferase, chloroplast; Phospholipid/glycerol acyltransferase